MNXR205965: reaction in the MetaNetX namespace

Reaction: sn-glycerol 3-phosphocholine (MNXM1369256) + R total (MNXM1563866) = lysophosphatidylcholine (MNXM1564021) + H2O (WATER)
Not balanced or not checked.
Compounds:
- sn-glycerol 3-phosphocholine (MNXM1369256; chebi:16870), C8H20NO6P, charge 0, SMILES C[N+](C)(C)CCOP(=O)([O-])OC[C@H](O)CO
- R total (MNXM1563866; vmhM:Rtotal), CO2*, charge -1, SMILES [*]C(=O)[O-]
- lysophosphatidylcholine (MNXM1564021; vmhM:lpchol_hs), C9H20NO7P*, charge 1, SMILES [*]C(=O)OC[C@@H](O)COP(=O)(O)OCC[N+](C)(C)C
- H2O (WATER; mnx:WATER), H2O, charge 0, SMILES [H]O[H]

The same reaction in each source database:
- VMH LPASE: Water + lysophosphatidylcholine => h + R total + sn-Glycero-3-phosphocholine
